MNXR180091: TR_met745_c_p

Reaction: daidzein [side 1] = daidzein [side 2]
Mass and charge balanced. Transport between compartments.

The same reaction in each source database:
- ModelSEED rxn32057 (TR_met745_c_p): Daidzein [inside] = Daidzein [outside]
